Curated chemical-gene interactions, Comparative Toxicogenomics Database
Organism: Homo sapiens

The compound results in decreased activity of protein:
- ACHE (PMID 25240274)

Interactions in context:
- asoxime chloride promotes the reaction [the compound results in decreased activity of ACHE protein] (PMID 25240274)
- Obidoxime Chloride promotes the reaction [the compound results in decreased activity of ACHE protein] (PMID 25240274)

Compound: methylphosphonic difluoride (MeSH C046675)
